Curated chemical-gene interactions, Comparative Toxicogenomics Database
Organism: Homo sapiens

Interactions in context:
- GDPD5 protein affects the abundance of the compound (PMID 33617914)
- PNPLA6 protein affects the abundance of the compound (PMID 36336212)

Effects on cell and tissue processes:
- Liraglutide promotes the reaction [[Pyruvaldehyde affects cellular metabolic process] which results in increased abundance of the compound], in Neural Stem Cells, Cell Line, Tumor (PMID 35985417)
- [Pyruvaldehyde affects cellular metabolic process] which results in increased abundance of the compound, in Neural Stem Cells, Cell Line, Tumor (PMID 35985417)
- [Methotrexate affects phosphatidylcholine metabolic process] which results in decreased abundance of the compound, in Lymphocytes, Cell Line, Tumor (PMID 36531023)
- [mipafox affects phospholipid homeostasis] which results in decreased abundance of the compound, in Neurons, Cell Line, Tumor (PMID 36336212)
- [mono-(2-ethylhexyl)phthalate affects phospholipid metabolic process] which results in decreased abundance of the compound, in Adipocytes (PMID 22017230)
- [shuanghuang shengbai affects phospholipid metabolic process] which affects the abundance of the compound, in Lung, Cell Line, Tumor (PMID 36933457)
- [epigallocatechin gallate affects regulation of cellular metabolic process] which results in decreased abundance of the compound, in HT29 Cells (PMID 32512070)
- [Zoledronic Acid affects regulation of cellular metabolic process] which results in decreased abundance of the compound, in Kidney Tubules, Proximal, Epithelial Cells, Cell Line (PMID 28871336)

Compound: Glycerylphosphorylcholine (MeSH D005997)
